Automatic matches of the figure's words to Homo sapiens gene names (unchecked): SHH, PAX1, GATA4

Caption: A two-step model for generation of axial and appendicular cartilage. (A) Naivepresomitic mesoderm (psm) responds to BMPs by assuming lateral plate fates (red); following its conversion into sclerotome (blue) by Shh, these cells respond to the same BMP signal by differentiating into chondrocytes (purple). (B) In the early limb bud, exogenous BMPs induce apoptosis (red); it is likely that endogenous BMPs also play a patterning role at this stage. As the limb bud matures, BMPs are necessary and sufficient to convert prechondrocytes (blue) into chondrocytes (purple), as in the somite. The scapula and ribs, which develop independently of Shh from the lateral somite, may follow a pathway similar to that of the limb bud. It is suggested that in all of these tissues a hypothetical factor ‘C’ acts to promote the later, chondrogenic response to BMP signaling.
Paper: Sonic hedgehog promotes somitic chondrogenesis by altering the cellular response to BMP signaling. L. Charles Murtaugh, et al. Genes Dev. 1999 Jan 15;13(2):225-237. PMC316396, Figure 7
Pathway figure: Axial and appendicular cartilage
